steroid 15beta-monooxygenase
KEGG ortholog K21114
Symbol: CYP106A2
EC: 1.14.15.8

## Reactions catalysed
Progesterone + 2 Reduced [2Fe-2S] ferredoxin + Oxygen <=> 15beta-Hydroxyprogesterone + 2 Oxidized [2Fe-2S] ferredoxin + H2O (R09587)

## Functional classification
KEGG Orthology (KO) > Brite Hierarchies > Protein families: metabolism > Cytochrome P450
Enzymes > 1. Oxidoreductases > 1.14  Acting on paired donors, with incorporation or reduction of molecular oxygen > 1.14.15  With reduced iron-sulfur protein as one donor, and incorporation of one atom of oxygen into the other donor > 1.14.15.8  steroid 15beta-monooxygenase
Cytochrome P450 > Cytochrome P450, bacteria type > CYP106 family

## Cross-references
COG: COG2124

## References
Rauschenbach R et al. Cloning sequencing and expression of the gene for cytochrome P450meg, the steroid-15 beta-monooxygenase from Bacillus megaterium ATCC 13368. Mol Gen Genet 241:170-6 (1993) PMID:8232201
